Reaction: H(+) (MNXM1) + zymosterone (MNXM733491) + NADPH (MNXM738702) = NADP(+) (MNXM5) + zymosterol (MNXM738369)
Mass and charge balanced.
Compounds:
- H(+) (MNXM1; mnx:PROTON), H, charge 1, SMILES [H+]
- zymosterone (MNXM733491; chebi:52386), C27H42O, charge 0, SMILES CC(C)=CCC[C@@H](C)[C@H]1CC[C@H]2C3=C(CC[C@]12C)[C@@]1(C)CCC(=O)C[C@@H]1CC3
- NADPH (MNXM738702; chebi:57783), C21H26N7O17P3, charge -4, SMILES NC(=O)C1=CN([C@@H]2O[C@H](COP(=O)([O-])OP(=O)([O-])OC[C@H]3O[C@@H](N4C=NC5=C4N=CN=C5N)[C@H](OP(=O)([O-])[O-])[C@@H]3O)[C@@H](O)[C@H]2O)C=CC1
- NADP(+) (MNXM5; chebi:58349), C21H25N7O17P3, charge -3, SMILES NC(=O)C1=CC=C[N+]([C@@H]2O[C@H](COP(=O)([O-])OP(=O)([O-])OC[C@H]3O[C@@H](N4C=NC5=C4N=CN=C5N)[C@H](OP(=O)([O-])[O-])[C@@H]3O)[C@@H](O)[C@H]2O)=C1
- zymosterol (MNXM738369; chebi:18252), C27H44O, charge 0, SMILES CC(C)=CCC[C@@H](C)[C@H]1CC[C@H]2C3=C(CC[C@]12C)[C@@]1(C)CC[C@H](O)C[C@@H]1CC3

The same reaction in each source database:
- BiGG: Nicotinamide adenine dinucleotide phosphate + Zymosterol C27H44O = H+ + Nicotinamide adenine dinucleotide phosphate - reduced + Zymosterol intermediate 2 C27H42O
- BiGG: Nicotinamide adenine dinucleotide phosphate + Zymosterol C27H44O = H+ + Nicotinamide adenine dinucleotide phosphate - reduced + 5Alpha-Cholesta-8,24-Dien-3-One
- KEGG: Zymosterone + NADPH + H+ <=> Zymosterol + NADP+
- MetaCyc: zymosterol + NADP+ <= H+ + zymosterone + NADPH
- Rhea: zymosterone + NADPH + H(+) = zymosterol + NADP(+)
- ModelSEED: NADPH + H+ + 5alpha-cholesta-8,24-dien-3-one = NADP + Zymosterol
- VMH: h + Nicotinamide adenine dinucleotide phosphate - reduced + zymosterol intermediate 2 => Nicotinamide adenine dinucleotide phosphate + zymosterol
- VMH: h + Nicotinamide adenine dinucleotide phosphate - reduced + 5Alpha-Cholesta-8,24-Dien-3-One => Nicotinamide adenine dinucleotide phosphate + zymosterol

Names: C 3 sterol keto reductase zymosterol; C-3 sterol keto reductase (zymosterol); 3Beta-Hydroxysteroid 3-Dehydrogenase; zymosterol:NADP+ 3-oxidoreductase; zymosterol 3-dehydrogenase; RXN66-319.c; RXN66-319.r; RXN66-319; rxn1503_v; 3beta-hydroxysteroid 3-dehydrogenase
EC numbers: 1.1.1.270 (3beta-hydroxysteroid 3-dehydrogenase)
Source identifiers: BiGG C3STKR2, BiGG C3STKR2r, BiGG HMR_1509, KEGG R12405, MetaCyc RXN66-319, Rhea 33459, ModelSEED rxn26965, ModelSEED rxn26966, ModelSEED rxn33039, VMH C3STKR2r, VMH HMR_1509
MetaNetX MNXR151379
